Medulla
Organism: Homo sapiens
Source: UniProt tissue, tissue

Members (50):
1. ADD2, AGMAT, AKR1C3, CADPS, CADPS2, CDH13, CHMP2B, CLDND1, CNTN5, ECEL1, FRRS1L, FSD1, FZD10, GABBR2, GALNT9, GPR85, GPRASP1, HM13, HTR1B, ITM2C, ITPK1, KCNMB4, KCNQ5, KRT31, KRT81, LRRK2, LTF, NBPF5P, NHLRC1, PJA1, QRFP, RGS17, SHC3, SHROOM4, SLC17A6, SLC17A7, SLC17A8, SLC22A2, SLC5A7, SLC6A5, SLC9A9, SLITRK2, SLITRK5, STH, SULT4A1, TAAR1, TCHH, TENT2, TRPM3, ZNF423